SynGO synapse annotation of Rock1
Organism: Mus musculus
Type: Gene Ontology causal activity model
Rationale: Hippocampal neurons of ROCK1 heterozygous mice showed reduced spine density (also reduced excitatory synapses) without significant changes in spine or PSD morphology. The mutant neurons also show reduction in mEPSC frequencies and depressed input/output curves. Impairments in spatial learning and memory and in fear conditioning paradigms were also observed.. Experimental description: Materials and Methods "The Rock1?/- and Rock2?/- mice were gifted from Dr. Robert W. Caldwell of Augusta University"
Gene products: Rock1

Annotated activities:
1. activity of Rock1 [cell-based assay, confocal microscopy, electron microscopy, knockout, patch-clamp recording: PMID 30826947]
   part of: regulation of synapse maturation (occurs in Schaffer collateral - CA1 synapse) [PMID 30826947]